Pathway: glycolysis
Organism: Saccharolobus solfataricus (strain ATCC 35092 / DSM 1617 / JCM 11322 / P2) (Sulfolobus solfataricus)

Class: Carbohydrate degradation

Sub-pathway: D-glyceraldehyde 3-phosphate from glycerone phosphate
Step 1 of 1: Triosephosphate isomerase, gene tpiA (SSO2592), UniProt Q97VM8, EC 5.3.1.1
  D-glyceraldehyde 3-phosphate = dihydroxyacetone phosphate [RHEA:18585]
  Location: Cytoplasm
  Evidence for the pathway: by sequence model

Sub-pathway: pyruvate from D-glyceraldehyde 3-phosphate
Step 1 of 5: Glyceraldehyde-3-phosphate dehydrogenase, gene gap (SSO0528), UniProt P39460, EC 1.2.1.59
  D-glyceraldehyde 3-phosphate + phosphate + NADP(+) = (2R)-3-phospho-glyceroyl phosphate + NADPH + H(+) [RHEA:10296]
  D-glyceraldehyde 3-phosphate + phosphate + NAD(+) = (2R)-3-phospho-glyceroyl phosphate + NADH + H(+) [RHEA:10300]
  Location: Cytoplasm
Step 2 of 5: Phosphoglycerate kinase, gene pgk (SSO0527), UniProt P50317, EC 2.7.2.3
  (2R)-3-phosphoglycerate + ATP = (2R)-3-phospho-glyceroyl phosphate + ADP [RHEA:14801]
  Location: Cytoplasm
Step 3 of 5: 2,3-bisphosphoglycerate-independent phosphoglycerate mutase, gene apgM (SSO0417), UniProt Q980A0, EC 5.4.2.12
  (2R)-2-phosphoglycerate = (2R)-3-phosphoglycerate [RHEA:15901]
  Evidence for the pathway: by sequence model
Step 4 of 5: Enolase, gene eno (SSO0913), UniProt Q97ZJ3, EC 4.2.1.11
  (2R)-2-phosphoglycerate = phosphoenolpyruvate + H2O [RHEA:10164]
  Cofactors: Mg(2+)
  Location: Cytoplasm. Secreted. Cell surface
  Function: Catalyzes the reversible conversion of 2-phosphoglycerate (2-PG) into phosphoenolpyruvate (PEP). It is essential for the degradation of carbohydrates via glycolysis.
  Evidence for the pathway: by sequence model
